Ortholog: MFS transporter, MCT family, solute carrier family 16 (monocarboxylic acid transporters), member 9
KEGG ortholog K08186
Symbol: SLC16A9

Functional classification
* KEGG Orthology (KO) > Brite Hierarchies > Protein families: signaling and cellular processes > Transporters
* Transporters > Solute carrier family (SLC) > SLC16: Monocarboxylate transporter
* Transporters > Major facilitator superfamily (MFS) > Organic acid transporters > Monocarboxylate transporter (MCT) family

Genes in model organisms
* Homo sapiens (human): SLC16A9
* Mus musculus (house mouse): Slc16a9
* Rattus norvegicus (rat): Slc16a9
* Danio rerio (zebrafish): slc16a9b, slc16a9a

Cross-references
* TC: 2.A.1.13

References
* Halestrap AP. The SLC16 gene family - structure, role and regulation in health and disease. Mol Aspects Med 34:337-49 (2013) doi:10.1016/j.mam.2012.05.003
